Oas1d (MGI:MGI:2140770)
GO-CAM causal activity model. Organism: Mus musculus.

Annotated activities:
- Oas1d has double-stranded RNA binding [direct assay: PMID 15899864]
- Oas1d has enzyme inhibitor activity; input Oas1a [direct assay: PMID 15899864]
- Oas1d acts causally upstream of or within embryo development (results in development of 1-cell stage embryo) [mutant phenotype: PMID 15899864]
- Oas1d acts causally upstream of or within ovulation from ovarian follicle [mutant phenotype: PMID 15899864]
- Oas1d acts causally upstream of or within ovarian follicle development [mutant phenotype: PMID 15899864]
- Oas1d has not 2'-5'-oligoadenylate synthetase activity [direct assay: PMID 15899864]
- Oas1d has protein binding; input Oas1a [physical interaction: PMID 15899864]
Other statements:
- Oas1d (located in cytoplasm (part of ovary; part of oocyte)) [direct assay: PMID 15899864]